# GTPase
KEGG ortholog K03665
Symbol: hflX

## Functional classification
* KEGG Orthology (KO) > Brite Hierarchies > Protein families: genetic information processing > Ribosome biogenesis
* Ribosome biogenesis > Prokaryotic type > GTPases

## Genes in model organisms
* Arabidopsis thaliana (thale cress): AT5G57960
* Escherichia coli K-12 MG1655: hflX
* Bacillus subtilis subsp. subtilis 168: ynbA
* Oryza sativa japonica (Japanese rice): 4350828
* Mycobacterium tuberculosis H37Rv: hflX
* Pseudomonas aeruginosa PAO1: PA4943
* Synechocystis sp. PCC 6803: hflX

## Cross-references
* COG: COG2262

## References
* Jain N et al. E. coli HflX interacts with 50S ribosomal subunits in presence of nucleotides. Biochem Biophys Res Commun 379:201-5 (2009) doi:10.1016/j.bbrc.2008.12.072
